# (Gal)1 (GlcNAc)1 (Neu5Ac)1
KEGG glycan G01291

Properties
  Mass: 674.6
  Composition: (Gal)1 (GlcNAc)1 (Neu5Ac)1
